1-Deoxy-11beta-hydroxypentalenate (cpd31085) in ModelSEED biochemistry

formula C15H21O3, charge -1, mass 250.1569; SMILES C[C@@H]1[C@H](O)C[C@H]2C(C(=O)[O-])=C[C@@H]3CC(C)(C)CC312; InChIKey IZHNAGBQRXWHMT-DEWKPKHESA-M

KEGG C20403

Formed in:
- O2 + 2-Oxoglutarate + 1-Deoxypentalenate => CO2 + Succinate + 1-Deoxy-11beta-hydroxypentalenate (rxn40046, EC 1.14.11.35)
Consumed in:
- NAD + 1-Deoxy-11beta-hydroxypentalenate <=> NADH + H+ + 1-Deoxy-11-oxopentalenate (rxn40045, EC 1.1.1.340)